A glycan

[Properties]
- Mass: 1930.7 (Asn)
- Composition: (Gal)2 (GlcNAc)4 (Man)3 (Neu5Gc)1 (Asn)1

Name of this glycan: (Gal)2 (GlcNAc)4 (Man)3 (Neu5Gc)1 (Asn)1
KEGG glycan G10788

[Cross-references]
- CCSD
- GlyTouCan: G01856RL
- JCGGDB: JCGG-STR028938
